# Adenylyl sulfate
KEGG compound C00224
Also called: Adenosine 5'-phosphosulfate; APS; 5'-Adenylyl sulfate

Properties:
- Formula: C10H14N5O10PS
- Exact mass: 427.0199
- Mol weight: 427.29

Reactions:
- 3'-Phosphoadenylyl sulfate + H2O <=> Adenylyl sulfate + Orthophosphate (R00508, EC 3.1.3.7)
- ATP + Adenylyl sulfate <=> ADP + 3'-Phosphoadenylyl sulfate (R00509, EC 2.7.1.25)
- ATP + Sulfate <=> Diphosphate + Adenylyl sulfate (R00529, EC 2.7.7.4)
- ADP + Sulfate <=> Orthophosphate + Adenylyl sulfate (R00530, EC 2.7.7.5)
- Adenylyl sulfate + H2O <=> AMP + Sulfate (R00531, EC 3.6.2.1)
- Sulfite + Acceptor + AMP <=> Adenylyl sulfate + Reduced acceptor (R00860, EC 1.8.99.2)
- Adenylyl sulfate + ATP <=> Sulfate + P1,P4-Bis(5'-adenosyl)tetraphosphate (R01618, EC 2.7.7.53)
- Adenylyl sulfate + Ammonia <=> Adenosine 5'-phosphoramidate + Sulfate (R01619, EC 2.7.7.51)
- AMP + Sulfite + Glutathione disulfide <=> Adenylyl sulfate + 2 Glutathione (R05717, EC 1.8.4.9)
- AMP + Sulfite + Thioredoxin disulfide <=> Adenylyl sulfate + Thioredoxin (R07176, EC 1.8.4.10)
- AMP + Sulfite + FAD <=> Adenylyl sulfate + FADH2 (R08553, EC 1.8.99.2)

Pathways:
- Purine metabolism (map00230)
- Monobactam biosynthesis (map00261)
- Sulfur metabolism (map00920)
- Metabolic pathways (map01100)
- Biosynthesis of secondary metabolites (map01110)
- Microbial metabolism in diverse environments (map01120)
- Sulfur cycle (map01320)

Modules:
- Assimilatory sulfate reduction, sulfate => H2S (M00176)
- Dissimilatory sulfate reduction, sulfate => H2S (M00596)
- Assimilatory sulfate reduction, plants, sulfate => H2S (M00987)

Cross-references:
- CAS: 485-84-7
- PubChem: 3524
- ChEBI: 17709
- KNApSAcK: C00007445
- PDB-CCD: ADX[PDBj]
- J-GLOBAL: J37.502K
